Pathway figure: Platelet activation promotes the early stages of colorectal tumorigenesis
Paper: Platelet activation, aspirin, and cancer: From basic science to clinical trials. Carlo Patrono, et al. Pharmacol Rev. 2026 Jan 01;78(1). PMC7619208, F6

Caption: (1) Activated platelets release many mediators, including prostanoids (such as TXA2), ADP, cytokines (such as interleukin [IL]-1ß), growth and angiogenic factors, and extracellular vesicles containing genetic material (such as mRNAs and microRNAs) that contribute to (2) COX-2 induction in stromal cells (including macrophages and fibroblasts). (3) Crosstalk with epithelial cells leads to COX-2 induction. (4) Additionally, COX-2 is overexpressed in endothelial cells, leading to angiogenesis. (5) These events lead to the release of PGE2, which mediates inhibition of apoptosis, an increase in proliferation and migration, and induction of epithelial-mesenchymal transition (EMT). (6) TXA2 causes immunosuppression by inhibiting T-cell function. The inhibition of platelet COX-1 by low-dose aspirin and possibly other antiplatelet agents prevents the downstream signaling pathways involved in the early events of tumorigenesis, indirectly inhibits COX-2 induction, and reactivates the immune response. In contrast, NSAIDs and coxibs have an antitumor effect by directly inhibiting COX-2 activity and prostanoid generation in stromal, epithelial, and endothelial cells. Reproduced from Contursi et al54 under the terms of the Creative Commons CC BY license
